Irisin Acts via the PGC-1A and BDNF Pathway to Improve Depression-like Behavior
Irisin Acts via the PGC-1α and BDNF Pathway to Improve Depression-like Behavior. Danbi Jo, et al. Clin Nutr Res. 2021 Oct;10(4):292-302. PMC8575642, F1

CTF, C-terminal fragment; MD, membrane domain; FNDC5, fibronectin domain-containing protein 5; PGC-1α, proliferator-activated receptor-gamma coactivator-1 alpha; UCP1, uncoupling protein one; BDNF, brain-derived neurotrophic factor; TrkB, tropomyosin receptor kinase B.

Text mining of the figure suggests these Homo sapiens genes: FNDC5, UCP1, BDNF
